FOXC2-AS1 (Homo sapiens): relations recorded in Comparative Toxicogenomics Database
Pathway Commons computed the links between genes from records about chemicals. Many just mean that two genes share a chemical or a treatment in the cited papers.

FOXC2-AS1 controls expression of FOXC2 [PMID 33656867].
FOXC2-AS1 is affected by hydroxyl [PMID 33656867]; ozone [PMID 33656867].